Organism: Gallus gallus
Source: PhosphoSitePlus kinase-substrate dataset
Notation: residue and position, then seven residues on each side, with modifiable residues in lower case

Substrates (2):
- CNN1 (calponin 1): T170 IIGLQMGtNKFAsQQ in Calponin (in vitro, rat kinase)
- DES (desmin): S56 TsAVPTLsTFRTTRV in Filament_head (in vitro, rat kinase); S29 sPVFPRAsFGSRGsG in Filament_head (in vitro, rat kinase); S38 GSRGsGSsVTSRVYQ in Filament_head (in vitro, rat kinase); S12 SsSQRVSsYRRTFGG in Filament_head (in vitro, rat kinase)

Kinase: Prkca (protein kinase C alpha)
